MNXR167609: reaction in the MetaNetX namespace

Reaction: (2E,13Z,16Z,19Z,22Z)-octacosapentaenoyl-CoA (MNXM145970) + H2O (WATER) = (3R)-hydroxy-(13Z,16Z,19Z,22Z)-octacosatetraenoyl-CoA (MNXM145994)
Mass and charge balanced.
Compounds:
- (2E,13Z,16Z,19Z,22Z)-octacosapentaenoyl-CoA (MNXM145970; chebi:76428), C49H76N7O17P3S, charge -4, SMILES CCCCC/C=C\C/C=C\C/C=C\C/C=C\CCCCCCCCC/C=C/C(=O)SCCNC(=O)CCNC(=O)[C@H](O)C(C)(C)COP(=O)([O-])OP(=O)([O-])OC[C@H]1O[C@@H](N2C=NC3=C2N=CN=C3N)[C@H](O)[C@@H]1OP(=O)([O-])[O-]
- H2O (WATER; mnx:WATER), H2O, charge 0, SMILES [H]O[H]
- (3R)-hydroxy-(13Z,16Z,19Z,22Z)-octacosatetraenoyl-CoA (MNXM145994; chebi:76422), C49H78N7O18P3S, charge -4, SMILES CCCCC/C=C\C/C=C\C/C=C\C/C=C\CCCCCCCCC[C@@H](O)CC(=O)SCCNC(=O)CCNC(=O)[C@H](O)C(C)(C)COP(=O)([O-])OP(=O)([O-])OC[C@H]1O[C@@H](N2C=NC3=C2N=CN=C3N)[C@H](O)[C@@H]1OP(=O)([O-])[O-]

The same reaction in each source database:
- Rhea 39363: (3R)-hydroxy-(13Z,16Z,19Z,22Z)-octacosatetraenoyl-CoA = (2E,13Z,16Z,19Z,22Z)-octacosapentaenoyl-CoA + H2O
